Pathway figure: Dickkopf-1 is a key regulator of myeloma bone disease: opportunities and challenges for therapeutic intervention
Paper: Dickkopf-1 is a key regulator of myeloma bone disease: opportunities and challenges for therapeutic intervention. Fuling Zhou, et al. Blood Rev. ;27(6):261-267. PMC4133945, F1
Possible Homo sapiens genes, matched automatically to the figure's text: DKK1, CTNNB1, GSK3B, APC

Caption: DKK1 protein is a classical inhibitor of Wnt signaling pathway that typically antagonizes Wnt/beta-catenin signaling, by binding to the Wnt co-receptors Lrp and blocking their interaction with Wnt and transmembrane co-receptors Frizzled. Kremens are single-pass transmembrane DKK1 receptors that synergize with DKK1 to inhibit Wnt signaling by promoting the endocytosis of LRP. DKK1 protein act as natural Wnt antagonists by bridging LRP and Kremens, inducing the internalization of the complex. Activating the β-catenin/T cell factor (TCF) transcription complex consequently regulates downstream target genes. Thus, it is expected to negatively regulation bone formation in MBD.
